chebulagic acid Metabolism 1559277983 1596798296 (PW124042)

Organism: Homo sapiens
Category: Signaling

Proteins
5'-nucleotidase (NT5E, P21589); Ras-related C3 botulinum toxin substrate 1 (RAC1, P63000)

Compounds and other labels in the diagram
 (2Z)-2-aminobut-2-enoate; 1,2-Diacyl-sn-glycerol;  2-(2-methylpyridin-3-yl)ethanol;  2-C-Methyl-D-erythritol-2,4-cyclodiphosphate; 	 3,5,7,9,11,13,15-Heptaoxo-hexadecanoyl-[acp]; 7,9,12-Octaketide intermediate 1; DNA-directed RNA polymerase omega protein; Guanosine triphosphate; Uric acid